Reaction: nitrile aminohydrolase
KEGG reaction R00540

Equation:
Nitrile + 2 H2O <=> Carboxylate + Ammonia

Compounds:
H2O (C00001, H2O)
Ammonia (C00014, NH3)
Carboxylate (C00060, CO2R)
Nitrile (C00726, CNR)

Substrate-product pairs:
Carboxylate / Nitrile (RC00325)
Ammonia / Nitrile (RC02811)

Pathways:
Nitrogen metabolism (map00910)
Metabolic pathways (map01100)

Enzymes:
nitrilase (EC 3.5.5.1)
ricinine nitrilase (EC 3.5.5.2)
arylacetonitrilase (EC 3.5.5.5)
aliphatic nitrilase (EC 3.5.5.7)

Orthologs:
nitrilase (K01501): budding yeast NIT1; Arabidopsis NIT2, NIT1, NIT3

Comment:
general reaction

Cross-references:
RHEA: 21727
